Organism: Homo sapiens
Source: DisGeNet, disease

Members (7):
F2, F3, F7, OXT, PROC, SERPINC1, THBD

Category: Disseminated Intravascular Coagulation